# Deligoparin sodium (USAN/INN)
KEGG drug D03673

Efficacy:
Anticoagulant, Anti-inflammatory, Antithrombin III activator

Targets:
SERPINC1 (AT3)

Pathways of the targets:
Complement and coagulation cascades (hsa04610)

Class:
Blood modifier agent
DG01950  Antithrombotic agent
DG01709  Heparin anticoagulant

Classification:
Drug groups > Blood modifier agent > DG01950  Antithrombotic agent > DG01709  Heparin anticoagulant > DG00150  Heparin
Target-based classification of drugs > Peptidases and inhibitors > Peptidase inhibitors > Serpin family > SERPINC1 (AT3)

Comment:
Heparin sodium salt. Molecular weight is approximately 3,200 daltons +- 650 daltons.
Low molecular weight heparin (LMWH)
Treatment of inflammatory bowel disease
Chemical structure group: DG00150
Product (DG00150): D02112<JP/US> D04427<JP> D03674<JP/US> D04977<JP> D03353<JP/US>

Cross-references:
CAS: 9041-08-1
PubChem: 17397769
NIKKAJI: J209.198D
